tmem63c (ZFIN:ZDB-GENE-120928-2)
Organism: Danio rerio
Type: Gene Ontology causal activity model

Annotated activities:
- tmem63c acts causally upstream of or within glomerular filtration [mutant phenotype: PMID 30900988]
- tmem63c acts causally upstream of or within glomerulus development [mutant phenotype: PMID 30900988]